7,8-dihydroneopterin triphosphate biosynthesis in Helicobacter pylori (strain HPAG1)

Class: Cofactor biosynthesis

Sub-pathway: 7,8-dihydroneopterin triphosphate from GTP
Step 1 of 1: GTP cyclohydrolase 1, gene folE (HPAG1_0909), UniProt Q1CSU6, EC 3.5.4.16
  GTP + H2O = 7,8-dihydroneopterin 3'-triphosphate + formate + H(+) [RHEA:17473]
  Evidence for the pathway: by sequence model
